MNXR164324: 2,3-dihydroxybenzoate--[aryl-carrier protein] ligase

Reaction: diphosphate (MNXM11) + AMP (MNXM728294) + a 2,3-dihydroxybenzoyl-[VibB] (MNXM8040) = a holo-[VibB aryl-carrier protein] (MNXM147011) + ATP (MNXM3) + 2,3-dihydroxybenzoate (MNXM455)
Mass and charge balanced.
Compounds:
- diphosphate (MNXM11; chebi:33019), HO7P2, charge -3, SMILES [H]OP(=O)([O-])OP(=O)([O-])[O-]
- AMP (MNXM728294; chebi:456215), C10H12N5O7P, charge -2, SMILES NC1=NC=NC2=C1N=CN2[C@@H]1O[C@H](COP(=O)([O-])[O-])[C@@H](O)[C@H]1O
- a 2,3-dihydroxybenzoyl-[VibB] (MNXM8040; metacycM:CPD-11951), C21H29N3O11PS*2, charge -1, SMILES [*]N[C@@H](COP(=O)([O-])OCC(C)(C)[C@@H](O)C(=O)NCCC(=O)NCCSC(=O)C1=C(O)C(O)=CC=C1)C([*])=O
- a holo-[VibB aryl-carrier protein] (MNXM147011; metacycM:holo-VibB), C14H25N3O8PS*2, charge -1, SMILES [*]N[C@@H](COP(=O)([O-])OCC(C)(C)[C@@H](O)C(=O)NCCC(=O)NCCS)C([*])=O
- ATP (MNXM3; chebi:30616), C10H12N5O13P3, charge -4, SMILES NC1=NC=NC2=C1N=CN2[C@@H]1O[C@H](COP(=O)([O-])OP(=O)([O-])OP(=O)([O-])[O-])[C@@H](O)[C@H]1O
- 2,3-dihydroxybenzoate (MNXM455; chebi:36654), C7H5O4, charge -1, SMILES O=C([O-])C1=C(O)C(O)=CC=C1
EC numbers: 6.2.1.71 (2,3-dihydroxybenzoate--[aryl-carrier protein] ligase)

The same reaction in each source database:
- MetaCyc RXN-19448: 2,3-dihydroxybenzoate + a holo-[VibB aryl-carrier protein] + ATP => a 2,3-dihydroxybenzoyl-[VibB] + AMP + diphosphate
